Pathway figure: SER-7 activates isthmus peristalsis by activating G12A signaling in M4
Paper: Serotonin Activates Overall Feeding by Activating Two Separate Neural Pathways in Caenorhabditis elegans. Bo-mi Song, et al. J Neurosci. 2012 Feb 8;32(6):1920-1931. PMC3463504, F3
Candidate Caenorhabditis elegans genes, from OCR of the figure and alias matching: gpa-12, rho-1, dgk-1, gsa-1

Caption: SER-7 activates isthmus peristalsis by activating G12α signaling in M4. A, Schematic of the G12α signaling pathway in C. elegans. B, C, Expression of constitutively gpa-12(Q205L) (B) or constitutively active rho-1(G14V) (C) in cholinergic neurons was sufficient to activate isthmus peristalsis but not pharyngeal pumping in the absence of serotonin. C, The F25N mutation completely suppressed the increase in isthmus peristalsis rate caused by the constitutively active rho-1(G14V) mutation. D, The dgk-1(sy428) null mutation increased both feeding rates in response to serotonin. E, F, The G12α and Gsα signaling pathways act redundantly to activate isthmus peristalsis in response to serotonin. The gsa-1(pk75); gpa-12(pk322) double-null mutant (F), but not the gpa-12(pk322) single-null mutant (E), decreased isthmus peristalsis in response to serotonin. G, dgk-1(sy428) fully restored isthmus peristalsis rate in the transgenic animals expressing rho-1(F25NG14V) in cholinergic neurons to the level of the transgenics expressing rho-1(G14V) in response to serotonin. H, Expression of constitutively active gpa-12(Q205L) in M4 (and occasionally in M2) significantly increased the isthmus peristalsis rate in gsa-1(ce81);ser-7(tm1325) in response to serotonin. I, Expression of constitutively active rho-1(G14V) in M4 (and occasionally in M2) fully restored isthmus peristalsis in gsa-1(ce81);ser-7(tm1325) in response to serotonin. The number of animals tested (n ≥ 3 independent assays per each group) is shown in parentheses. ***p < 0.001; *p < 0.05; n.s., not significant (p > 0.05); unpaired t test (two-tailed test) was used for comparison of pharyngeal pumping rates, and the difference is marked in green; isthmus peristalsis rates were compared as described in Materials and Methods, and the level of significance is indicated by asterisks in pink; the number of animals tested (n ≥ 3 independent assays per each group) is shown in parentheses. For the comparisons with the transgenics expressing rescue constructs, the transgenic animals expressing only co-injection marker(s) were used as controls.
